Organism: Yersinia pestis bv. Antiqua (strain Nepal516)

Sub-pathway: glycerone phosphate from L-rhamnose
Step 1 of 3: L-rhamnose isomerase, gene rhaA (YPN_3341), UniProt Q1CEB2, EC 5.3.1.14
  L-rhamnopyranose = L-rhamnulose [RHEA:23160]
  Cofactors: Mn(2+)
  Location: Cytoplasm
  Function: Catalyzes the interconversion of L-rhamnose and L-rhamnulose.
  Evidence for the pathway: by sequence model
Step 2 of 3: Rhamnulokinase, gene rhaB (YPN_3340), UniProt Q1CEB3, EC 2.7.1.5
  L-rhamnulose + ATP = L-rhamnulose 1-phosphate + ADP + H(+) [RHEA:20117]
  Cofactors: Mg(2+)
  Function: Involved in the catabolism of L-rhamnose (6-deoxy-L-mannose). Catalyzes the transfer of the gamma-phosphate group from ATP to the 1-hydroxyl group of L-rhamnulose to yield L-rhamnulose 1-phosphate.
  Evidence for the pathway: by sequence model
Step 3 of 3: Rhamnulose-1-phosphate aldolase, gene rhaD (YPN_3342), UniProt Q1CEB1, EC 4.1.2.19
  L-rhamnulose 1-phosphate = (S)-lactaldehyde + dihydroxyacetone phosphate [RHEA:19689]
  Cofactors: Zn(2+)
  Location: Cytoplasm
  Function: Catalyzes the reversible cleavage of L-rhamnulose-1-phosphate to dihydroxyacetone phosphate (DHAP) and L-lactaldehyde.
  Evidence for the pathway: by sequence model

Pathway: L-rhamnose degradation (carbohydrate degradation) in Yersinia pestis bv. Antiqua (strain Nepal516).
